Alpha-glucosidase (UniProt P29064, HMDBP14633); also called Maltase

Organism: Pseudozyma tsukubaensis
EC: 3.2.1.20
Specific function: Hydrolyzes a broad range of alpha-D-linked glucopyranosides, including maltose (alpha-1,4), sucrose (alpha-1,2), isomaltose (alpha-1,6) and turanose (alpha-1,3).
Domains: Glyco_hydro_31 (PF01055), NtCtMGAM_N (PF16863)

Gene Ontology
Molecular function: maltose alpha-glucosidase activity; carbohydrate binding

References
PMID 1761061